Pathway: 3-deoxy-D-manno-octulosonate biosynthesis
Organism: Ralstonia nicotianae (strain ATCC BAA-1114 / GMI1000) (Ralstonia solanacearum)

Class: Carbohydrate biosynthesis

Sub-pathway: 3-deoxy-D-manno-octulosonate from D-ribulose 5-phosphate
Step 2 of 3: 2-dehydro-3-deoxyphosphooctonate aldolase, gene kdsA (RSc1127), UniProt Q8Y0B7, EC 2.5.1.55
  D-arabinose 5-phosphate + phosphoenolpyruvate + H2O = 3-deoxy-alpha-D-manno-2-octulosonate-8-phosphate + phosphate [RHEA:14053]
  Location: Cytoplasm
  Evidence for the pathway: by sequence model
